Reaction: adenosine 3',5'-bisphosphate (MNXM1103458) + Sulfamates (MNXM732613) = 3'-phosphoadenylyl sulfate (MNXM1104555) + All-Amines (MNXM735857)
Not balanced or not checked.

The same reaction in each source database:
- ModelSEED: 3-phosphoadenylylsulfate + All-Amines = Adenosine 3-5-bisphosphate + Sulfamates

Names: arylamine sulfotransferase; 3'-phosphoadenylyl-sulfate:amine N-sulfotransferase; ARYLAMINE-SULFOTRANSFERASE-RXN.c; amine N-sulfotransferase; amine sulfotransferase
EC numbers: 2.8.2.3 (amine sulfotransferase)
Source identifiers: ModelSEED rxn19197
MetaNetX MNXR175321
